Differential expression of capecitabine-related metabolic enzymes in hepatocellular carcinoma and its clinical value: a retrospective cohort study
Differential expression of capecitabine-related metabolic enzymes in hepatocellular carcinoma and its clinical value: a retrospective cohort study. Jianing Lu, et al. Discov Oncol. 2025 Dec;16(NA). PMC12162402, F1

Capecitabine Metabolic Pathway Diagram (CES, carboxylesterase; CDA, cytidine deaminase; TP, thymidine phosphorylase; 5′-DFCR, 5′-Deoxy-5-fluorocytidine; 5′-DFUR, 5′-Deoxy-5-fluorouridine; 5′-FU, 5′-Fluorouracil)

Candidate Homo sapiens genes, from OCR of the figure and alias matching: CDA
